Relations of Homo sapiens SLC45A3 in Comparative Toxicogenomics Database, through Pathway Commons
This database curates links between chemicals and genes. Its gene-to-gene pairs are inferred by rule, often only because both genes are linked to the same chemical, so the cited papers may not show a direct effect.

SLC45A3 has its expression controlled by ESR2; PPARA [PMID 19710929]; TGFB1 [PMID 30165855]; TOP2B [PMID 20601956].
SLC45A3 is affected by 17beta-estradiol [PMID 20404318, 22574217, 30165855, 31614463]; 17beta-hydroxy-17-methylestra-4,9,11-trien-3-one [PMID 17010196]; 17beta-hydroxy-5alpha-androstan-3-one [PMID 20601956, 29581250]; Copper [PMID 20971185]; Resveratrol [PMID 23557933]; S-(1,2-dichlorovinyl)-L-cysteine [PMID 35811015]; all-trans-retinoic acid [PMID 31600526]; aristolochic acid A [PMID 33212167]; atrazine [PMID 22378314]; benzo[a]pyrene [PMID 27901495]; ethylparaben [PMID 37690743]; etoposide [PMID 20601956]; lead(0) [PMID 28903495]; lipopolysaccharide [PMID 35811015]; methyl methanesulfonate [PMID 23649840]; methylmercury chloride [PMID 28001369]; paracetamol [PMID 21420995]; pirinixic acid [PMID 19710929]; triclosan [PMID 30510588]; zoledronic acid [PMID 24714768].